Causal activity model. Organism: Mus musculus.

1. deoxyadenosine kinase activity, enabled by Dck [mutant phenotype: PMID 8748457]
   occurs in: cytosol
   output: 2'-deoxyadenosine 5'-monophosphate(2-) [PMID 8748457]
   part of: purine nucleotide salvage (primary output 2'-deoxyadenosine 5'-monophosphate(2-)) [PMID 8748457]
2. deoxyadenosine kinase activity, enabled by Adk [mutant phenotype: PMID 2835956]
   occurs in: cytosol
   output: 2'-deoxyadenosine 5'-monophosphate(2-) [PMID 2835956]
   part of: purine nucleotide salvage (primary output 2'-deoxyadenosine 5'-monophosphate(2-)) [PMID 2835956]
3. deoxyadenosine kinase activity, enabled by Dguok [direct assay: PMID 10455141]
   occurs in: mitochondrion [PMID 19221117]
   output: 2'-deoxyadenosine 5'-monophosphate(2-) [PMID 10455141, PMID 8706825]
   part of: purine nucleotide salvage (primary output 2'-deoxyadenosine 5'-monophosphate(2-)) [PMID 19221117]
4. deoxyadenosine kinase activity, enabled by Dguok [direct assay: PMID 10455141]
   occurs in: cytosol [PMID 10455141]
   output: 2'-deoxyadenosine 5'-monophosphate(2-) [PMID 10455141]
   part of: purine nucleotide salvage (primary output 2'-deoxyadenosine 5'-monophosphate(2-)) [PMID 19221117]

Gene products: Adk, Dck, Dguok

Model: dAMP salvage (Mouse)